MNXR137134: Glycogen transport via proton symport

Reaction: PMF (MNXM01) [side 1] + Glycogen (MNXM738131) [side 1] = PMF (MNXM01) [side 2] + Glycogen (MNXM738131) [side 2]
Mass and charge balanced. Transport between compartments.
Compounds:
- PMF (MNXM01; mnx:PMF), H, charge 1, SMILES [H+]
- Glycogen (MNXM738131; keggC:C00182), C24H42O21, charge 0, SMILES OC[C@H]1O[C@H](OC[C@H]2O[C@H](O[C@H]3[C@H](O)[C@@H](O)[C@@H](O)O[C@@H]3CO)[C@H](O)[C@@H](O)[C@@H]2O[C@H]2O[C@H](CO)[C@@H](O)[C@H](O)[C@H]2O)[C@H](O)[C@@H](O)[C@@H]1O

The same reaction in each source database:
- ModelSEED rxn12627 (Glycogen transport via proton symport): H+ [outside] + Glycogen [outside] = H+ [inside] + Glycogen [inside]
